Cyp26b1 (MGI:MGI:2176159)
Organism: Mus musculus
Type: Gene Ontology causal activity model

Annotated activities:
- Cyp26b1 acts causally upstream of or within retinoic acid catabolic process [PMID 22366455]
- Cyp26b1 acts causally upstream of or within negative regulation of retinoic acid receptor signaling pathway [PMID 22366455]
- Cyp26b1 acts causally upstream of or within spermatogenesis [PMID 16574820]
- Cyp26b1 acts causally upstream of or within regulation of retinoic acid receptor signaling pathway [PMID 23991089]
- Cyp26b1 acts causally upstream of or within cell fate determination [PMID 16574820]
- Cyp26b1 acts causally upstream of or within establishment of T cell polarity [PMID 23991089]
- Cyp26b1 acts causally upstream of or within cornification (occurs in epidermis) [PMID 22366455]
- Cyp26b1 acts causally upstream of or within establishment of skin barrier [PMID 22366455]
- Cyp26b1 acts causally upstream of or within embryonic limb morphogenesis [PMID 15030763]
- Cyp26b1 acts causally upstream of or within inflammatory response [PMID 23991089]
- Cyp26b1 acts causally upstream of or within regulation of T cell differentiation [PMID 23991089]
- Cyp26b1 acts causally upstream of or within retinoic acid receptor signaling pathway [PMID 15030763]
- Cyp26b1 acts causally upstream of or within male meiotic nuclear division [PMID 16574820]
- Cyp26b1 acts causally upstream of or within retinoic acid metabolic process [PMID 15030763]
- Cyp26b1 acts causally upstream of or within proximal/distal pattern formation (occurs in limb) [PMID 15030763]